Regulon: XylR regulon
Organism: Lactobacillus brevis ATCC 367
Source: RegPrecise 3
Regulator type: Transcription factor
Regulation mode: repressor
Size: 11 genes in 6 operons
Method: comparative genomics reconstruction; positions are relative to the first gene's start codon
Biological process: Xylose utilization
Effector: Xylose
Regulator family: ROK
Regulator locus tag: LVIS_0464, LVIS_2109
Regulog: XylR - Lactobacillaceae

Regulated operons:
Operon xylA-xylB
  Site: GTTGGTTGTCGCAACGAACTAAC at -42 (score 5.7)
  xylA (LVIS_0183): Xylose isomerase (EC 5.3.1.5)
  xylB (LVIS_0184): Xylulose kinase (EC 2.7.1.17)
Operon xynT-xylR
  Site: GTAAATTGGTTTACTAAACCAAC at -151 (score 5.3)
  xynT (LVIS_0463): Xyloside transporter XynT
  xylR (LVIS_0464): Xylose repressor XylR, ROK family
Operon xylR
  Site: GTTGGTTGGTTCACTGAACCATG at -154 (score 5.4)
  xylR (LVIS_2109): Xylose repressor XylR, ROK family
Operon LVIS_2287-xynT2-xynB
  Site: GTTGGTTGCTTTCGACAACTAAT at -90 (score 5.1)
  LVIS_2287: AraC-type DNA-binding protein
  xynT2 (LVIS_2286): Xyloside transporter XynT
  xynB (LVIS_2285): Beta-xylosidase
Operon xylS
  Site: GTTGGTTTAGTAAACCAATTTAC at -150 (score 5.3)
  xylS (LVIS_0462): Alpha-xylosidase (EC 3.2.1.-)
Operon LVIS_0185-xylT
  Sites: CATGGTTGGTTGCGGCAATCAAC at -111 (score 5.4); GTTGGTTGCGGCAATCAACCAAC at -107 (score 6.1)
  LVIS_0185: hypothetical protein
  xylT (LVIS_0186): D-xylose proton-symporter XylT
